beta-Primeverose (cpd08365) in ModelSEED biochemistry

formula C11H20O10, charge 0, mass 312.0; SMILES O[C@@H]1[C@@H](O)[C@H](O)O[C@H](CO[C@@H]2OC[C@@H](O)[C@H](O)[C@H]2O)[C@H]1O; InChIKey QYNRIDLOTGRNML-IGQSMMPPSA-N

Synonyms: 6-O-(beta-D-Xylopyranosyl)-beta-D-glucopyranose; 6-O-(beta-D-xylopyranosyl)-D-glucopyranose; 6-O-(beta-D-xylopyranosyl)-beta-D-glucopyranose; WURCS=2.0/2,2,1/[a2122h-1b_1-5][a212h-1b_1-5]/1-2/a6-b1; a 6-O-(beta-D-xylopyranosyl)-beta-D-glucopyranose; beta-D-xylopyranosyl-(1-6)-D-glucopyranose; beta-D-xylopyranosyl-(1->6)-beta-D-glucopyranose; primeverose

KEGG C11535; MetaCyc 6-O-BETA-D-XYLOPYRANOSYL; ChEBI 16405

Formed in:
- H2O + beta-Primeveroside <=> Alcohol + beta-Primeverose (rxn04035, EC 3.2.1.149)
- H2O + beta-Primeveroside <=> beta-Primeverose + Alcohols (rxn17927, EC 3.2.1.149)
- H2O + linaloyl beta-primerveroside => beta-Primeverose + Linalools (rxn41900, EC 3.2.1.149)
- H2O + benzyl alcohol 6-O-beta-D-xylopyranosyl-beta-D-glucopyranoside <=> Phenylcarbinol + beta-Primeverose (rxn43897)
- H2O + 2-phenylethyl 6-O-beta-D-xylopyranosyl-beta-D-glucopyranoside <=> 2-phenylethanol + beta-Primeverose (rxn46204)
- H2O + geranyl 6-O-beta-D-xylopyranosyl-beta-D-glucopyranoside <=> Geraniol + beta-Primeverose (rxn47740)
Consumed in:
- Eugenol + beta-Primeverose => H2O + eugenol O-beta-D-xylopyranosyl-(1->6)-O-beta-D-glucopyranoside (rxn48341)